Relations of Homo sapiens SLC39A7 in Comparative Toxicogenomics Database, through Pathway Commons
Pathway Commons computed the links between genes from records about chemicals. Many just mean that two genes share a chemical or a treatment in the cited papers.

SLC39A7 changes the state of AKT1 [PMID 22317921].
SLC39A7 has its expression controlled by PPARA [PMID 19710929].
SLC39A7 has its state changed by CA1 [PMID 22317921, 23720494]; EGF [PMID 1502195, 22317921]; HSPA1B [PMID 16513158, 22317921]; IFNA1 [PMID 16005709, 22317921]; IFNA13 [PMID 16005709, 22317921]; IFNG [PMID 19306086, 22317921]; IL1A [PMID 1502195, 9278552, 22317921]; IL1B [PMID 1502195, 22317921]; IL6 [PMID 16513158, 20471814, 21333594, 22317921]; LEP [PMID 10965932, 22317921]; MCOLN1 [PMID 20864526, 22317921]; MIR182 [PMID 22045813, 22317921]; MIR183 [PMID 22045813, 22317921]; MIR96 [PMID 22045813, 22317921]; NBDY [PMID 22317921, 23720494]; NGB [PMID 19154338, 22317921]; OGA; PPCDC [PMID 22317921, 23720494]; PSEN1 [PMID 21239495, 22317921]; SLC11A2 [PMID 19306086, 22317921]; SLC30A1 [PMID 18615482, 22317921]; SLC30A2 [PMID 17065149, 17126599, 17349999, 19494234, 19496757, 22317921]; SLC30A3 [PMID 17349999, 22317921]; SLC30A5 [PMID 17234632, 22317921]; SLC30A8 [PMID 16984975, 22317921].
SLC39A7 has its state changed by SLC39A1 [PMID 11301334, 12888280, 14525987, 15322118, 17126599, 22317921 and 1 more]; SLC39A4 [PMID 12801924, 14709598, 15322118, 17126599, 17202136, 22317921]; SLC39A6 [PMID 12839489, 17126599, 18272141, 22317921]; SLC39A8 [PMID 18390834, 22317921]; TNF [PMID 7532385, 16513158, 19306086, 22317921]; TRPM7 [PMID 22317921, 30770447]; TRPV5 [PMID 22317921, 23968883]; TRPV6 [PMID 21146870, 22317921].
SLC39A7 is affected by 17beta-hydroxy-5alpha-androstan-3-one [PMID 29581250]; 4,5,6,7-TETRABROMOBENZOTRIAZOLE [PMID 22317921]; Bisphenol B [PMID 34186270]; CGP 52608 [PMID 28238834]; FR900359 [PMID 37730182]; Selenium [PMID 19244175]; Zinc deficiency [PMID 15705588, 17085522, 19071009, 19720134, 22317921]; amphotericin B [PMID 28534445]; atrazine [PMID 22378314, 25929836]; benzo[a]pyrene [PMID 21632981, 22316170, 27901495]; bisphenol A [PMID 34186270]; cadmium atom [PMID 35301059]; cannabidiol [PMID 31518892]; cisplatin [PMID 21791302]; coumarin [PMID 35688186]; cyclosporin A [PMID 20106945]; enzyme inhibitor [PMID 23301498]; ionomycin [PMID 22317921]; ochratoxin A [PMID 19720134]; panobinostat [PMID 21791302]; pirinixic acid [PMID 19710929]; pyrithione [PMID 22317921]; trichostatin A [PMID 28542535].
SLC39A7 is in a complex with CSNK2A1; RORA.